Enzyme: Transferred to 3.4.21.1
EC 3.4.4.5
Class: Hydrolases > Acting on peptide bonds (peptidases) > Peptidyl peptide hydrolases (deleted sub-subclass)

Comment
  Transferred entry: chymotrypsin. Now EC 3.4.21.1, chymotrypsin

History
  EC 3.4.4.5 created 1961, deleted 1972
